Pathway figure: TGFB signaling in cholangiocarcinoma (CCA) progression
Paper: Transforming Growth Factor-Beta (TGFβ) Signaling Pathway in Cholangiocarcinoma. Panagiotis Papoutsoglou, et al. Cells. 2019 Sep;8(9):960. PMC6770250, F2
Possible Homo sapiens genes, matched automatically to the figure's text: SMAD2, SMAD3, AK4
Possible Mus musculus genes, matched automatically to the figure's text: Smad2, Smad3, ras, Smad4, Ak4

Caption: TGFβ signaling in cholangiocarcinoma (CCA) progression. TGFβ activates SMAD-dependent (canonical) and SMAD-independent (non-canonical) pathways in order to evoke transcriptional programs that, ultimately, regulate physiological responses in CCA. Consistent with its dual role in cancer, TGFβ can either prevent CCA progression, by inducing apoptosis, or enhance CCA progression, by promoting EMT, migration, invasion, and suppression of the immune system. Many coding and noncoding TGFβ-target genes can mediate the effects of the pathway during CCA progression and a number of them could potentially serve as drugable targets and biomarkers of CCA. Current therapeutic approaches aim at targeting components of the core pathway, such as the TGFβ ligands and the type I TGFβ receptor (TβRI).
